Ortholog: ALS2 C-terminal-like protein
KEGG ortholog K26227
Symbol: ALS2CL

## Functional classification
* KEGG Orthology (KO) > Brite Hierarchies > Protein families: genetic information processing > Membrane trafficking
* Membrane trafficking > Endosome - Lysosome transport > Rab GTPases and associated proteins > Rab associated proteins

## Genes in model organisms
* Homo sapiens (human): ALS2CL
* Mus musculus (house mouse): Als2cl
* Rattus norvegicus (rat): Als2cl

## Cross-references
* GO: 0005085

## References
* Hadano S et al. ALS2CL, the novel protein highly homologous to the carboxy-terminal half of ALS2, binds to Rab5 and modulates endosome dynamics. FEBS Lett 575:64-70 (2004) PMID:15388334
